Caption: The energy coupling mechanisms of the axon-myelin unit. A Lactate is transferred from myelin to axon via MCT1 and MCT2, where it is converted into pyruvate by LDH, resulting in ATP production. B In glucose metabolism, glucose is translocated via GLUT1 and GLUT3 from myelin to the axon, where it is transformed into pyruvate by glycolysis, resulting in ATP production. C In EV signalling, myelin releases MVE, and then the exosome-derived SIRT2 protein increases ATP production via deacetylation in axonal mitochondria. D In lipid metabolism, very long-chain fatty acids (VLCFA) undergo peroxisomal β-oxidation in the paranodal loop, after which the resultant short-chain fatty acids are delivered to axonal mitochondria by a carnitine-dependent pathway for complete β-oxidation to generate ATP. MCT1: monocarboxylate transporter 1; MCT2: monocarboxylate transporter 2; LDH: lactic dehydrogenase; GLUT1: glucose transporter 1; GLUT3: glucose transporter 3; EV: extracellular vesicle; MVEs: multivesicular endosomes; SIRT2: sirtuin-2; VLCFA: very long chain fatty acids
Paper: Metabolic Symbiosis and Vulnerability in the CNS Axon-Myelin Unit. Kun Miao, et al. Cell Mol Neurobiol. 2026 Dec;46(NA). PMC13184064, F3
Pathway figure: Energy coupling mechanisms of the axon-myelin unit
